Pathway figure: Signaling schematic representation: The postulated signaling pathway involved in this study
Paper: Protein Expression of STRO-1 Cells in Response to Different Topographic Features. Fahsai Kantawong, et al. J Tissue Eng. 2011;2011:534603. PMC3136090, F5
Text mining of the figure suggests these Homo sapiens genes: TUB, CDK2, RHO
Text mining of the figure suggests these Mus musculus genes: ras, Tub, tm, Cdk2, Rho

Caption: Signaling schematic representation: The postulated signaling pathway involved in this study. Proteins with significant change in their expressions are highlighted yellow.
